PKCB mediated NFKB activation results in B cell survival while PKCD inhibits the NF-IL-6 transcription factor, decreasing IL-6 production and subsequently results in B cell anergy
The function of serine/threonine-specific protein kinases in B cells. Zhennan Han, et al. Front Immunol. 2024;15(NA). PMC11496051, F2

The PKC-β mediated NF-κB activation results in B cell survival while PKC-δ inhibits the NF-IL-6 transcription factor, decreasing IL-6 production and subsequently results in B cell anergy. PKC-ζ phosphorylates RelA, which is an IKK-independent pathway to regulate NF-κB. PKC-ζ was also found to regulate cytokine gene expression by activating ERK. Unlike other PKC, PKCλ can be phosphorylate by SFKs, such as Blk, Fyn and Lyn, ln the PKC-β-NF-κB pathway, IKK is activated by the recruitment and oligomerization of signaling substrates, including Bcl10, which ubiquitinate lKKγ with MALT1 and ubiquitin-conjugating enzyme 13(UBC13)

Candidate Homo sapiens genes, from OCR of the figure and alias matching: EPHB2, MAPK1, MAPK3, BCR, RN7SL263P, PIK3CA, PIK3CB, PIK3CD, PIK3CG, PIK3R3, PIK3R4, PIK3R5, PIK3R6, PIK3R1, PIK3R2, BTK, PRRT2, PRKCA, PRKCB, PRKCD, PRKCE, PRKCG, PRKCH, PRKCI, PRKCQ, PRKCZ, PRKD3, CEBPB, CHUK, IKBKB, IKBKG, IKBKE, TBK1, NFKB1, BCL2, BCL2L1, CHMP2A
